MNXR198011: (E)-nonaprenyl-diphosphate:isopentenyl-diphosphate nonaprenyltranstransferase

Reaction: diphosphate (MNXM11) + all-trans-Decaprenyl diphosphate (MNXM1371338) = 3 H(+) (MNXM1) + all-trans-nonaprenyl diphosphate (MNXM741170) + isopentenyl diphosphate (MNXM83)
Mass and charge balanced.
EC numbers: 2.5.1.-

The same reaction in each source database:
- KEGG R08747 ((E)-nonaprenyl-diphosphate:isopentenyl-diphosphate nonaprenyltranstransferase; all-trans-nonaprenyl-diphosphate:isopentenyl-diphosphate nonaprenyltranstransferase): all-trans-Nonaprenyl diphosphate + Isopentenyl diphosphate <=> all-trans-Decaprenyl diphosphate + Diphosphate
